Altered gene expression, NRF2 dependent antioxidant pathway leads to Increase, Oxidative Stress
Key event relationship 3271, AOP-Wiki
Upstream event: Altered gene expression, NRF2 dependent antioxidant pathway
Downstream event: Increase, Oxidative Stress

Part of:
- Kidney failure induced by inhibition of mitochondrial electron transfer chain through apoptosis, inflammation and oxidative stress pathways (AOP 447)